Koduru2022 - Lactobacillus salivarius ATCC 11741 (BioModels MODEL2210190008): Wall teichoic acid biosynthesis
Organism: Ligilactobacillus salivarius DSM 20555 = ATCC 11741
3 reactions and 6 genes.

1. D-Alanine ribitol teichoic acid ligase
   teichoic acid containing ribitol-P + 25 D-Alanine + 25 ATP → ribitol teichoic acid (n=25) with D-Ala substitutions + 25 ADP + 25 Phosphate  (cytoplasm)
   Genes: COBRAProtein140 and COBRAProtein139 and COBRAProtein138 and COBRAProtein137

2. Glucose ribitol teichoic acid ligase
   teichoic acid containing ribitol-P + 25 UDPglucose → ribitol teichoic acid (n=25) with glucose substitutions + 25 H+ + 25 UDP  (cytoplasm)
   Genes: COBRAProtein263

3. CDP-ribitol phosphoribitoltransferase (25 units with ribitol-P), EC 2.7.8.14
   25 CDPribitol + Undecaprenyl-diphospho-N-acetylglucosamine-N-acetylmannosamine-glycerolphosphate → 25 CMP + 25 H+ + undecaprenyl-teichoic acid with ribitol  (cytoplasm)
   Genes: COBRAProtein556

Genes: COBRAProtein140, COBRAProtein139, COBRAProtein138, COBRAProtein137, COBRAProtein263, COBRAProtein556